Organism: Homo sapiens
Source: CORUM
Cell line: HMC-1.1 cells
Purification: coimmunoprecipitation
Reference: PMID 20200353

Subunits (2):
- IL1RAP (interleukin 1 receptor accessory protein): Interleukin-1 receptor accessory protein
- KIT (KIT proto-oncogene, receptor tyrosine kinase): Mast/stem cell growth factor receptor Kit

Complex: IL1RAP-KIT complex
IL1RAP (c-Kit) interacts constitutively with IL-1RAcP and not ligand-dependent.
Functions: Toll signaling pathway
